(2R)-2-hydroperoxyhexadecanoate (cpd38887) in ModelSEED biochemistry

formula C16H31O4, charge -1; SMILES CCCCCCCCCCCCCC[C@@H](OO)C(=O)[O-]; InChIKey IVNJLKVSGFEPKH-OAHLLOKOSA-M

ChEBI 149616

Formed in:
- O2 + Palmitate => (2R)-2-hydroperoxyhexadecanoate (rxn55542)
Consumed in:
- H+ + (2R)-2-hydroperoxyhexadecanoate => H2O + CO2 + Pentadecanal (rxn56535)